Organism: Bifidobacterium animalis subsp. lactis AD011
Source: RegPrecise 3
Regulator type: Transcription factor
Size: 2 genes in 2 operons
Method: comparative genomics reconstruction; positions are relative to the first gene's start codon

Regulated operons:
- bga. Sites: AACTACCACCTAATAGTT at -244 (score 5.3); ATCTACCATAAAGTAGAT at -106 (score 5.5). Genes: bga (BLA_0044): Beta-galactosidase (EC 3.2.1.23).
- bgaT. Sites: ATCTACTTTATGGTAGAT at -216 (score 5.4); AACTATTAGGTGGTAGTT at -78 (score 4.8). Genes: bgaT (BLA_0045): Predicted beta-galactoside permease, MFS family.

Regulon: BgrT3 regulon
Biological process: Galactosides utilization
Regulator family: TetR
Regulator locus tag: BLA_0046
Regulog: BgrT3 - Bifidobacteriaceae
